Organism: Campylobacter curvus (strain 525.92)

Sub-pathway: L-tryptophan from chorismate
Step 4 of 5: Indole-3-glycerol phosphate synthase, gene trpC (Ccur92_10450), UniProt A7GYQ7, EC 4.1.1.48
  1-(2-carboxyphenylamino)-1-deoxy-D-ribulose 5-phosphate + H(+) = (1S,2R)-1-C-(indol-3-yl)glycerol 3-phosphate + CO2 + H2O [RHEA:23476]
  Evidence for the pathway: by sequence model

Pathway: L-tryptophan biosynthesis (amino-acid biosynthesis) in Campylobacter curvus (strain 525.92).
